# ArgR regulon

Organism: Thermus thermophilus HB27
Source: RegPrecise 3
Regulator type: Transcription factor
Regulation mode: repressor (activator)
Size: 11 genes in 3 operons
Method: comparative genomics reconstruction; positions are relative to the first gene's start codon

Regulated operons:
Operon carB
  Site: TGCATATTTATGCC at -69 (score 4.4)
  carB (TTC0247): Carbamoyl-phosphate synthase large chain (EC 6.3.5.5)
Operon argG-argH-argA-TTC1704-TTC1705-carA
  Site: TGTATACTTATGCA at -46 (score 4.8)
  argG (TTC1701): Argininosuccinate synthase (EC 6.3.4.5)
  argH (TTC1702): Argininosuccinate lyase (EC 4.3.2.1)
  argA (TTC1703): N-acetylglutamate synthase (EC 2.3.1.1)
  TTC1704: Hypothetical protein, UPF0150
  TTC1705: Hypothetical protein
  carA (TTC1706): putative Carbamoyl-phosphate synthase small chain,(Carbamoyl- phosphate synthetase glutamine chain)
Operon argF-COG4636-argC-argJ
  Sites: CGCAAGGCCATGCG at -148 (score 4.1); TGCATAAGTTTGCG at -38 (score 4.7)
  argF (TTC0838): Ornithine carbamoyltransferase (EC 2.1.3.3)
  COG4636 (TTC0837): Conserved hypothetical protein, DUF820
  argC (TTC0836): N-acetyl-gamma-glutamyl-phosphate reductase (EC 1.2.1.38)
  argJ (TTC0835): Glutamate N-acetyltransferase (EC 2.3.1.35) / N-acetylglutamate synthase (EC 2.3.1.1)

Biological process: Arginine biosynthesis
Effector: Arginine
Regulator family: ArgR
Regulator locus tag: TTC1194
Regulog: ArgR - Deinococcus-Thermus
